Androgen biosynthesis

Organism: Homo sapiens
Source: Reactome R-HSA-193048; GO: androgen biosynthetic process (GO:0006702)

Part of: Metabolism of steroid hormones

Androgens are the determining factors for male development and behaviour in vertebrates (Miller 2002).
References, PMID: 12428201

Steps, following the curated links (steps without a link are placed after those that make their inputs):

Step 1. CYP17A1 17-hydroxylates PREG
Pregnenolone (PREG) and NADPH + H+ react to form 17alpha-hydroxypregnenolone (17aHPREG), NADP+, and H2O. Steroid 17 alpha hydroxylase/17,20 lyase (CYP17A1), associated with the endoplasmic reticulum membrane, catalyzes this reaction.
Reaction: NADPH + PREG + O2 + H+ -> 17aHPREG + H2O + NADP+
Compartment: cytosol
Catalysed by: CYP17A1 [endoplasmic reticulum membrane], steroid 17-alpha-monooxygenase activity (EC 1.14.14.19, 1.14.14.32)
Where:
  PREG = pregnenolone
  17aHPREG = 17alpha-hydroxypregnenolone
References, PMID: 10406467
Follows, from another pathway: Pregnenolone translocates from the mitochondrial matrix to the cytosol (in Pregnenolone biosynthesis)
Next: step 2
Leads on, in another pathway, to: 17-hydroxypregnenolone + NAD+ => pregn-5-ene-3,20-dione-17-ol + NADH + H+ (in Glucocorticoid biosynthesis)

Step 2. CYP17A1 cleaves 17aHPREG to DHA
17-alpha-hydroxypregnenolone, NADPH + H+, and O2 react to form DHA (dehydroepiandrostenedione), NADP+, H2O, and acetaldehyde. CYP17 (which also catalyzes 17-alpha-hydroxylation) catalyzes this lyase reaction. There are marked species differences in which substrate is used for this lyase activity. The human enzyme prefers 17alpha-pregnenolone (delta5 steroid) as substrate (Brock, BJ, Waterman, MR, 1999). Corticotropin (Adrenocorticotropic hormone, ACTH) acts through the ACTH receptor called melanocortin receptor type 2 (MC2R) to stimulate steroidogenesis, increasing the production of androgens (McKenna et al, 1997).
Reaction: NADPH + O2 + 17aHPREG + H+ -> DHEA + CH3CHO + H2O + NADP+
Compartment: cytosol
Catalysed by: CYP17A1 [endoplasmic reticulum membrane], steroid 17-alpha-monooxygenase activity (EC 1.14.14.19, 1.14.14.32)
Positive regulators: POMC(138-176)
Where:
  DHEA = dehydroepiandrosterone
  CH3CHO = acetaldehyde
References, PMID: 10406467, 9931027, 9536209
Next: step 3

Step 3. DHA isomerizes to 4-Androstene3,17-dione
In this two-step reaction catalyzed by 3beta-HSD associated with the endoplasmic reticulum membrane, the 3-hydroxyl group of DHA is oxidized to a keto group and the double bond in the steroid nucleus is then isomerized from the five to the 4 position. Corticotropin (Adrenocorticotropic hormone, ACTH) acts through the ACTH receptor called melanocortin receptor type 2 (MC2R) to stimulate steroidogenesis, increasing the production of androgens (McKenna et al, 1997).
Reaction: DHEA + NAD -> NADH + ANDST + H+
Compartment: cytosol
Catalysed by: 3-beta-HSD [endoplasmic reticulum membrane], steroid Delta-isomerase activity (EC 5.3.3.1)
Positive regulators: POMC(138-176)
Where:
  ANDST = androst-4-ene-3,17-dione
  3-beta-HSD = any of HSD3B1 homodimer, HSD3B2 homodimer
  HSD3B1 homodimer = complex of 2 HSD3B1
  HSD3B2 homodimer = complex of 2 HSD3B2
References, PMID: 9536209, 2243100
Next: step 6
Leads on, in another pathway, to: Androgens binds AR (in the HSP90 chaperone complex) (in HSP90 chaperone cycle for SHRs); CYP19A1 hydroxylates ANDST to E1 (in Estrogen biosynthesis)

Step 4. CYP17A1 17-hydroxylates P4 to 17aHPROG
Progesterone (P4), NADPH + H+, and O2 react to form 17alpha-hydroxyprogesterone (17aHPROG), NADP+, and H2O. This reaction is catalyzed by steroid 17 alpha hydroxylase/17,20 lyase (CYP17A1), associated with the endoplasmic reticulum membrane.
Reaction: NADPH + P4 + O2 + H+ -> 17aHPROG + H2O + NADP+
Compartment: cytosol
Catalysed by: CYP17A1 [endoplasmic reticulum membrane], steroid 17-alpha-monooxygenase activity (EC 1.14.14.19, 1.14.14.32)
Where:
  P4 = progesterone
  17aHPROG = 17alpha-hydroxyprogesterone
References, PMID: 10406467
Follows, from another pathway: Pregn-5-ene-3,20-dione isomerizes to progesterone (in Mineralocorticoid biosynthesis)
Next: step 5
Leads on, in another pathway, to: CYP21A2 oxidises 17HPROG (in Glucocorticoid biosynthesis)

Step 5. CYP17A1 cleaves 17aHPROG to ANDST
17Alpha-hydroxyprogesterone (17aHPROG), NADPH + H+, and O2 react to form 4-Androstene-3, 17-dione (ANDST), NADP+, H2O, and acetaldehyde. Steroid 17 alpha hydroxylase/17,20 lyase (CYP17A1), which also catalyzes 17-alpha-hydroxylation, catalyzes this lyase reaction.
Reaction: NADPH + O2 + 17aHPROG + H+ -> CH3CHO + ANDST + H2O + NADP+
Compartment: cytosol
Catalysed by: CYP17A1 [endoplasmic reticulum membrane], steroid 17-alpha-monooxygenase activity (EC 1.14.14.19, 1.14.14.32)
References, PMID: 10406467
Next: step 6
Leads on, in another pathway, to: Androgens binds AR (in the HSP90 chaperone complex) (in HSP90 chaperone cycle for SHRs); CYP19A1 hydroxylates ANDST to E1 (in Estrogen biosynthesis)

Step 6. HSD17B3-like proteins reducde ANDST to TEST
The 17HSD family of enzymes catalyze the final step in the synthesis of estradiol and testosterone. They convert inactive 17-ketosteroids to their active 17beta-hydroxy forms. Androstenedione, a ketosteroid, is reduced to testosterone, a highly potent androgen, by the enzyme 17beta-hydroxysteroid dehydrogenase isoform III (17HSD3). The other human isoforms of 17HSDs to take part in the final steps of active steroid biosynthesis are types 1 and VII, which reduce estrone to estradiol.
Corticotropin (Adrenocorticotropic hormone, ACTH) acts through the ACTH receptor called melanocortin receptor type 2 (MC2R) to stimulate steroidogenesis, increasing the production of androgens (McKenna et al, 1997).
In males, Lutropin (LH) stimulates testosterone production. In females, lutropin (LH) can trigger ovulation.
Reaction: NADPH + ANDST + H+ -> TEST + NADP+
Compartment: cytosol
Catalysed by: HSD17B3-like Proteins [endoplasmic reticulum membrane], testosterone dehydrogenase (NADP+) activity (EC 1.1.1.64)
Positive regulators: POMC(138-176) | glyco-Lutropin [extracellular region]
Where:
  TEST = testosterone
  HSD17B3-like Proteins = any of HSD17B3, HSD17B12
  glyco-Lutropin = complex of LHB {glycosylated residue at 50}, CGA {glycosylated residue at 76, glycosylated residue at 102}
References, PMID: 2197970, 8547185, 9536209, 8075637
Next: step 9, step 7, step 8
Leads on, in another pathway, to: CYP19A1 hydroxylates TEST to EST17b (in Estrogen biosynthesis); Androgens binds AR (in the HSP90 chaperone complex) (in HSP90 chaperone cycle for SHRs)

Step 7. SRD5A1 dehydrogenates TEST to DHTEST
The conversion of testosterone to the most potent androgen, 5-alpha-dihydrotestosterone (DHTEST), is catalyzed by microsomal 5alpha-steroid reductase 1 (SRD5A1) (Andersson & Russell 1990). SRD5A1 is expressed in the prostate and other androgen target sites. Corticotropin (Adrenocorticotropic hormone, ACTH) acts through melanocortin receptor type 2 (MC2R) to stimulate steroidogenesis, increasing the production of androgens (McKenna et al. 1997).
Reaction: NADPH + TEST + H+ -> DHTEST + NADP+
Compartment: cytosol
Catalysed by: SRD5A1 [endoplasmic reticulum membrane], 3-oxo-5-alpha-steroid 4-dehydrogenase activity (EC 1.3.99.5)
Positive regulators: POMC(138-176)
Where:
  DHTEST = 17beta-hydroxy-5alpha-androstan-3-one
References, PMID: 2339109, 9536209
Leads on, in another pathway, to: Androgens binds AR (in the HSP90 chaperone complex) (in HSP90 chaperone cycle for SHRs)

Step 8. SRD5A3 dehydrogenates TEST to DHTEST
The conversion of testosterone (TEST) to the most potent androgen, 5-alpha-dihydrotestosterone (DHTEST), is catalyzed by microsomal 5alpha-steroid reductase 3 (SRD5A3) (Uemura et al. 2008). SRD5A3 is expressed in the prostate and other androgen target sites. Corticotropin (Adrenocorticotropic hormone, ACTH) acts through melanocortin receptor type 2 (MC2R) to stimulate steroidogenesis, increasing the production of androgens (McKenna et al. 1997).
Reaction: NADPH + TEST + H+ -> DHTEST + NADP+
Compartment: cytosol
Catalysed by: SRD5A3 [endoplasmic reticulum membrane], 3-oxo-5-alpha-steroid 4-dehydrogenase activity (EC 1.3.99.5)
Positive regulators: POMC(138-176)
References, PMID: 17986282, 9536209
Leads on, in another pathway, to: Androgens binds AR (in the HSP90 chaperone complex) (in HSP90 chaperone cycle for SHRs)

Step 9. SRD5A2 dehydrogenates TEST to DHTEST
The conversion of testosterone to the most potent androgen, 5-alpha-dihydrotestosterone (DHTEST), is catalyzed by microsomal 5alpha-steroid reductase 2, (SRD5A2) (Andersson et al. 1991). SRD5A2 is highly expressed in the prostate but also in other androgen target sites. Defects in SRD5A2 are the cause of pseudovaginal perineoscrotal hypospadias, also known as male pseudohermaphroditism (Anwar et al. 1997). Corticotropin (Adrenocorticotropic hormone, ACTH) acts through the ACTH receptor called melanocortin receptor type 2 (MC2R) to stimulate steroidogenesis, increasing the production of androgens (McKenna et al. 1997).
Reaction: NADPH + TEST + H+ -> DHTEST + NADP+
Compartment: cytosol
Catalysed by: SRD5A2 [endoplasmic reticulum membrane], 3-oxo-5-alpha-steroid 4-dehydrogenase activity (EC 1.3.99.5)
Positive regulators: POMC(138-176)
References, PMID: 9208814, 9536209, 1944596
Leads on, in another pathway, to: Androgens binds AR (in the HSP90 chaperone complex) (in HSP90 chaperone cycle for SHRs)

Step 10. SRD5A2 binds SRD5A2 inhibitors
The conversion of testosterone (TEST) to the most potent androgen, 5-alpha-dihydrotestosterone (DHTEST), is catalyzed by microsomal 5alpha-steroid reductases 1-3 (SRD5A1-3). SRD5As are highly expressed in the prostate, the skin, and other androgen target sites. Benign prostatic hyperplasia (BPH) is a pathologic process that can lead to the development of lower urinary tract symptoms (LUTS) in men. BPH refers to stromal and glandular epithelial hyperplasia that occurs in the zone of the prostate that surrounds the urethra. This overgrowth is dependent mainly on androgens, particularly DHTEST. Since SRD5As are responsible for the production of DHTEST, SRD5A inhibitors can be used in the treatment of symptomatic BPH (Rasmusson et al. 1986, Gisleskog et al. 1998).
The azasteroids finasteride and dutasteride are approved for human use to treat BPH (Sandhu 2009). Dutasteride can block all three SRD5A isoforms and can decrease DHTEST levels in the blood by up to 98% (Keam & Scott 2008, Yamana et al. 2010). In contrast, finasteride (Hasinki et al. 1992) only inhibits type II and III isoenzymes so is able to achieve a reduction in circulating DHTEST of only 65 to 70% (Yamana et al. 2010, Aggarwal et al. 2010). However, these two drugs decrease DHTEST levels in the prostate gland to a similar level, where the SRD5A2 isoform predominates.
The dicarboxylic acid azelaic acid is a potent inhibitor of SRD5A in human skin and could be an effective agent in the treatment of androgen related pathology of human skin such as various types of acne and cutaneous hyperpigmentary disorders (Stamatiadis et al. 1998, Fitton & Goa 1991, Passi et al. 1989). Its exact mechanism is unknown.
Reaction: SRD5A2 inhibitors [cytosol] + SRD5A2 [endoplasmic reticulum membrane] -> SRD5A2:SRD5A2 inhibitors [endoplasmic reticulum membrane]
Where:
  SRD5A2 inhibitors = any of azelaic acid, dutasteride, finasteride
  azelaic acid = azelaic acid [Guide to Pharmacology:7484]
  dutasteride = dutasteride [Guide to Pharmacology:7457]
  finasteride = finasteride [Guide to Pharmacology:6818]
  SRD5A2:SRD5A2 inhibitors = complex of SRD5A2 inhibitors, SRD5A2
References, PMID: 19936164, 9871428, 18318566, 3783591, 1279965, 3207614, 1712709, 19879888, 2534550, 25961201

Participating genes (11): CGA, CYP17A1, HSD17B12, HSD17B3, HSD3B1, HSD3B2, LHB, POMC, SRD5A1, SRD5A2, SRD5A3